DDC
Organism: Homo sapiens
Identifier: P20711
Protein name: Aromatic-L-amino-acid decarboxylase

Regulation collected from pathway and interaction resources:
AR (Androgen receptor) activates DDC [HPRD, Lit-BM-17, NetPath, SPIKE; PMID 12864730, 17721441]
FOXA2 (Hepatocyte nuclear factor 3-beta) acts on DDC [SPIKE; PMID 9602135]
Signalling regulators without a cited paper, each activates DDC: TH [Wang]
POU3F2 (POU domain, class 3, transcription factor 2) induces transcription of DDC [ExTRI, TRRUST, DoRothEA confidence D; PMID 11311976, 14741405, 9602135]
AR (Androgen receptor) induces transcription of DDC [DoRothEA-A, DoRothEA-reviews, HTRIdb, DoRothEA confidence A; PMID 17721441, 20610535]
HNF1A (Hepatocyte nuclear factor 1-alpha) induces transcription of DDC [HOCOMOCO, JASPAR, PAZAR, TFactS, DoRothEA confidence C; PMID 8626808, 11544200]
FEV (Protein FEV) induces transcription of DDC [ExTRI, TFactS; PMID 10575032]
POU5F1 (POU domain, class 5, transcription factor 1) induces transcription of DDC [TRRUST, DoRothEA confidence D; PMID 9602135]
hsa-miR-145 targets the mRNA of DDC [miRTarBase; PMID 25445287]
Small molecules without a cited paper, each acts on DDC: 5284616 [CancerDrugsDB]
Binding partners, no direction known: DDC [DIP, HINT; PMID 22143761]

Intercellular roles and location: intracellular, receptor
NetPath pathways: Androgen receptor (AR)